Regulator: FAM20C
Type: protein
Organism: Homo sapiens
Identifier: Q8IXL6
Protein name: Extracellular serine/threonine protein kinase FAM20C

Targets:
- FAM20C up-regulates the activity of AMBN by phosphorylation. PMID 25789606
- FAM20C up-regulates the quantity of DMP1 by phosphorylation. PMID 25026495
- FAM20C up-regulates the activity of ERO1A by phosphorylation at Ser145. PMID 29858230
- FAM20C up-regulates the activity of HRC by phosphorylation at Ser96. PMID 28784772
- FAM20C up-regulates the activity of P4HB by phosphorylation at Ser357. PMID 32149426
- FAM20C up-regulates the activity of PCSK9 by phosphorylation at Ser47. PMID 31553664
- FAM20C up-regulates the activity of SDF4 by phosphorylation. PMID 32422653
- FAM20C up-regulates the activity of SLC35G1 by phosphorylation. PMID 30520731
- FAM20C up-regulates the activity of STIM1 by phosphorylation at Ser88. PMID 30520731
- FAM20C up-regulates the activity of VWF by phosphorylation. PMID 30864273
- FAM20C down-regulates the activity of FGF23 by phosphorylation at Ser180. PMID 24706917
- FAM20C down-regulates the quantity of SPP1 by phosphorylation. PMID 34433585